DNAJA3
Organism: Homo sapiens
Protein name: DnaJ homolog subfamily A member 3, mitochondrial

Receptors in cell-cell communication lists:
ERBB2 (Receptor tyrosine-protein kinase erbB-2): listed by Cellinker (via LIANA)